Organism: Lactococcus lactis subsp. lactis (strain IL1403) (Streptococcus lactis)

Sub-pathway: L-leucine from 3-methyl-2-oxobutanoate
Step 1 of 4: 2-isopropylmalate synthase, gene leuA (LL1217.1), UniProt Q02141, EC 2.3.3.13
  3-methyl-2-oxobutanoate + acetyl-CoA + H2O = (2S)-2-isopropylmalate + CoA + H(+) [RHEA:21524]
  Cofactors: Mn(2+)
  Location: Cytoplasm
  Function: Catalyzes the condensation of the acetyl group of acetyl-CoA with 3-methyl-2-oxobutanoate (2-ketoisovalerate) to form 3-carboxy-3-hydroxy-4-methylpentanoate (2-isopropylmalate).
  Evidence for the pathway: by sequence model
Step 2 of 4: 3-isopropylmalate dehydratase large subunit, gene leuC (LL1220), UniProt Q02142, EC 4.2.1.33
  (2R,3S)-3-isopropylmalate = (2S)-2-isopropylmalate [RHEA:32287]
  Cofactors: [4Fe-4S] cluster
  Evidence for the pathway: by sequence model
Step 2 of 4: 3-isopropylmalate dehydratase small subunit, gene leuD (LL1221), UniProt Q02144, EC 4.2.1.33
  (2R,3S)-3-isopropylmalate = (2S)-2-isopropylmalate [RHEA:32287]
  Function: Catalyzes the isomerization between 2-isopropylmalate and 3-isopropylmalate, via the formation of 2-isopropylmaleate.
Step 3 of 4: 3-isopropylmalate dehydrogenase, gene leuB (LL1218), UniProt Q02143, EC 1.1.1.85
  (2R,3S)-3-isopropylmalate + NAD(+) = 4-methyl-2-oxopentanoate + CO2 + NADH [RHEA:32271]
  Cofactors: Mg(2+), Mn(2+)
  Location: Cytoplasm

Pathway: L-leucine biosynthesis (amino-acid biosynthesis) in Lactococcus lactis subsp. lactis (strain IL1403) (Streptococcus lactis).
